Avian leukosis virus subgroup J and reticuloendotheliosis virus coinfection induced TRIM62 regulation of the actin cytoskeleton
Avian leukosis virus subgroup J and reticuloendotheliosis virus coinfection induced TRIM62 regulation of the actin cytoskeleton. Ling Li, et al. J Vet Sci. 2020 May;21(3):e49. PMC7263916, F4

ITGα1, integrinα1; NCKAP1, NCK-association proteins 1; ARPC5, actin-related 2/3 complex subunit 5; CEF, chicken embryo fibroblast.

Automatic matches of the figure's words to Homo sapiens gene names (unchecked): INS, F2, TG, DOCK1, APC, RHO, ABI2, PXN, VCL, GSN
